Human Umbilical Vein Endothelial Cells Survive on the Ischemic TCA Cycle under Lethal Ischemic Conditions
Human Umbilical Vein Endothelial Cells Survive on the Ischemic TCA Cycle under Lethal Ischemic Conditions. Lisha Mao, et al. J Proteome Res. 2022 Oct 7;21(10):2385-2396. PMC9552233, F6

The messstabolic pattern of HUVECs shifts from glycolysis to the TCA cycle through the acetyl-CoA/citrate synthase/citrate pathway to keep cells alive under lethal ischemic conditions.
